MIR425 (Homo sapiens): relations recorded in Comparative Toxicogenomics Database
Pathway Commons computed the links between genes from records about chemicals. Many just mean that two genes share a chemical or a treatment in the cited papers.

MIR425 has its expression controlled by CYP2A13 [PMID 26084420].
MIR425 is affected by 17beta-hydroxy-5alpha-androstan-3-one [PMID 25846647]; Arsenic [PMID 30114287]; aflatoxin B1 [PMID 26084420]; arsenite(3-) [PMID 22728250]; biphenyl-4-amine [PMID 24857880]; bisphenol F [PMID 33476716]; formaldehyde [PMID 21147603]; hydrogen peroxide [PMID 26339600]; methylisothiazolinone [PMID 31629900]; progesterone [PMID 22950660, 30328349].